Regulon: ydaO-yuaA regulon
Species: Mycobacterium tuberculosis H37Rv
Database: RegPrecise 3
Biological process: Osmotic stress response; Cell wall metabolism
Regulator family: RF00379
Regulog: ydaO-yuaA - Mycobacteriaceae
Regulator type: RNA regulatory element
Size: 1 genes in 1 operons
Method: comparative genomics reconstruction; positions are relative to the first gene's start codon

Regulated operons:
Operon rpfA
  Element: CGCCGATAGCACGCC... at -233 (score 49.9)
  rpfA (Rv0867c): Probable resuscitation-promoting factor RpfA
